PRX: pathway-derived functional interactions
Reactome functional interaction network. Organism: Homo sapiens.

- PRX is functionally linked, without direction, to [same complex, shared input] DAG1, DRP2, LAMA2, LAMB1, LAMC1, UTRN.